# C-Type natriuretic peptide
KEGG compound C16005
Also called: CNP

Properties
  Sequence: Gly Leu Ser Lys Gly Cys Phe Gly Leu Lys Leu Asp Arg Ile Gly Ser Met Ser Gly Leu Gly Cys (Disulfide bridge: 6-22)
  Type: Peptide
  Organism: Homo sapiens

Classification
  Compounds with biological roles > Hormones and transmitters > Peptide hormones > C-Type natriuretic peptide
  Bioactive peptides > Cardiovascular peptides > Natriuretic peptide

Cross-references
  CAS: 127869-51-6
  PubChem: 47205316
  NIKKAJI: J1.099.918I
